Polyphenol-rich Cucurbita formulation mitigates doxorubicin-induced cardiotoxicity in rats: biochemical, histological, and molecular docking insights
Polyphenol-rich Cucurbita formulation mitigates doxorubicin-induced cardiotoxicity in rats: biochemical, histological, and molecular docking insights. Neelam Iftikhar, et al. Sci Rep. 2026;16(NA). PMC13046972, F5

Proposed mechanistic pathway depicting the cardioprotective effects of Citrullus lanatus polyphenols (PRCF) against doxorubicin-induced cardiotoxicity

Automatic matches of the figure's words to Homo sapiens gene names (unchecked): HMOX1, GCLC, TNF
